# claudin
KEGG ortholog K06087
Symbol: CLDN

Pathways
Virion - Hepatitis viruses (map03272)
Cornified envelope formation (map04382)
Cell adhesion molecules (map04514)
Tight junction (map04530)
Leukocyte transendothelial migration (map04670)
map04900 (map04900)
Pathogenic Escherichia coli infection (map05130)
Hepatitis C (map05160)

Diseases
Deafness, autosomal recessive (H00605)
Hypomyelinating leukodystrophy (H00679)
Neonatal ichthyosis-sclerosing cholangitis (NISCH) syndrome (H00742)
Azoospermia (H00890)
Hypomagnesemia (H01210)
Williams-Beuren syndrome (H01439)
HELIX syndrome (H02486)

Functional classification
KEGG Orthology (KO) > Brite Hierarchies > Protein families: signaling and cellular processes > Cilium and associated proteins
KEGG Orthology (KO) > Brite Hierarchies > Protein families: signaling and cellular processes > Exosome
Cilium and associated proteins > Other cilia and associated proteins > Stereociliary proteins
Exosome > Exosomal proteins > Exosomal proteins of ovarian cancer cells
Exosome > Exosomal proteins > Exosomal proteins of colorectal cancer cells

Genes in model organisms
Homo sapiens (human): CLDN24, CLDN34, CLDN16, CLDN4, CLDN3, CLDN7, CLDN23, CLDN19, CLDN14, CLDN15, CLDN17, CLDN20, CLDN11, CLDN18, CLDN22, CLDN25, CLDN5, CLDN12, CLDN10, CLDN8, CLDN6, CLDN2, CLDN1, CLDN9
Mus musculus (house mouse): Cldn24, Cldn25, Cldn16, Cldn1, Cldn2, Cldn3, Cldn4, Cldn5, Cldn11, Cldn17, Cldn19, Cldn7, Cldn6, Cldn8, Cldn14, Cldn18, Cldn9, Cldn13, Cldn10, Cldn15, Cldn20, Cldn34-ps, Cldn12, Cldn23, Cldn34c4, Cldn34d, Cldn22
Rattus norvegicus (rat): Cldn25, Cldn34c4, Cldn16, Cldn6, Cldn9, Cldn10, Cldn23, Cldn19, Cldn2, Cldn14, Cldn8, Cldn17, Cldn15, Cldn4, Cldn22, Cldn18, Cldn12, Cldn24, Cldn1, Cldn3, Cldn5, Cldn7, Cldn20, Cldn34d, Cldn34e, Cldn11
Danio rerio (zebrafish): cldn10b, cldn20, LOC100333734, LOC100333863, cldn31, LOC101886267, LOC137496741, cldn10a, cldn5a, cldn7a, cldn15lb, cldn11a, cldnk, cldn8.1, cldn5b, cldn19, cldn29, cldn8.2, cldn2, cldn23.2, cldn34a, cldni, cldn35, cldn15a, cldn7b, cldn15b, cldn30, cldn26, cldn28, cldna, cldnb, cldn3d, cldnd, cldne, cldnf, cldng, cldn3c, cldnj, cldn1, cldn15la, cldn11b, cldn12

Cross-references
TC: 1.H.1.1

References
Swisshelm K et al. SEMP1, a senescence-associated cDNA isolated from human mammary epithelial cells, is a member of an epithelial membrane protein superfamily. Gene 226:285-95 (1999) PMID:9931503
Evans MJ et al. Claudin-1 is a hepatitis C virus co-receptor required for a late step in entry. Nature 446:801-5 (2007) doi:10.1038/nature05654
